# 3'-phosphoadenylyl-sulfate:12-hydroxyjasmonate sulfotransferase
KEGG reaction R11796

[Equation]
3'-Phosphoadenylyl sulfate + 12-Hydroxyjasmonate <=> Adenosine 3',5'-bisphosphate + 12-Sulfooxyjasmonate

[Compounds]
* 3'-Phosphoadenylyl sulfate (C00053, C10H15N5O13P2S)
* Adenosine 3',5'-bisphosphate (C00054, C10H15N5O10P2)
* 12-Hydroxyjasmonate (C21669, C12H18O4)
* 12-Sulfooxyjasmonate (C21671, C12H18O7S)

[Substrate-product pairs]
* 3'-Phosphoadenylyl sulfate / Adenosine 3',5'-bisphosphate (RC00007)
* 12-Hydroxyjasmonate / 12-Sulfooxyjasmonate (RC00134)

[Enzymes]
* hydroxyjasmonate sulfotransferase (EC 2.8.2.39)

[Orthologs]
* hydroxyjasmonate sulfotransferase (ST2A, SOT15, K22312): Arabidopsis ST2B, ST2A
